# Uncomplicated urinary tract infection
KEGG disease H01176
Category: Bacterial infectious disease

Staphylococci are widespread as commensals of humans and animals where they colonize the skin or mucous membranes. Staphylococcus saprophyticus is a coagulase-negative Staphylococcus, gram-positive uropathogen and frequently isolated from young female outpatients presenting with uncomplicated urinary tract infections. S. saprophyticus causes uncomplicated urinary tract infection (UTI) but no severe bacterial infectious disease as caused by S. aureus. The urease of S. saprophyticus is known to be a virulent factor for the persistent infection in the urinary tract. All of the virulence factors of S. aureus, such as coagulase, hemolysins, enterotoxins, extracellular matrixbinding proteins, and exoenzymes, are absent in the S. saprophyticus genome. Besides S. saprophyticus is a leading gram-positive uropathogen of uncomplicated UTI, a restricted group of gram-negative bacteria, including Escherichia coli, Proteus mirabilis, and Klebsiella spp. is often observed to cause uncomplicated UTI.

Pathogens:
Staphylococcus saprophyticus
Mammaliicoccus lentus

Drugs:
Acetohydroxamic acid
Pivmecillinam hydrochloride
Cefuroxime axetil
Ceftriaxone sodium
Cefixime
Cefepime hydrochloride
Aztreonam
Imipenem, cilastatin and relebactam
Sulopenem etzadroxil and probenecid
Trimethoprim
Trimethoprim hydrochloride
Ciprofloxacin hydrochloride
Levofloxacin
Nitrofurantoin
Gepotidacin mesylate

Classification:
Human diseases in ICD-11 classification > 16 Diseases of the genitourinary system > Diseases of the urinary system > Certain specified diseases of urinary system > GC08  Urinary tract infection, site not specified
Genome-based classification of infectious diseases > Bacterial infections > Infections caused by Gram-positive bacteria

Cross-references:
ICD-11: GC08
MeSH: D013203 D014552
MedlinePlus: 000521

References:
Kuroda M et al. Whole genome sequence of Staphylococcus saprophyticus reveals the pathogenesis of uncomplicated urinary tract infection. Proc Natl Acad Sci U S A 102:13272-7 (2005) doi:10.1073/pnas.0502950102
